KRT6A (keratin 6A)
Signalling relations curated in SPIKE. Organism: Homo sapiens.

Interacts with: CCDC85B (Y2H) [PMID 16189514]; KRT15 (IP) [PMID 16189514]; EGFR (Y2H) [PMID 17145710]; KRT17 (IP) [PMID 16189514]; WASHC3 (Y2H) [PMID 16189514]